EIF3G: innate immunity interactions
Curated in InnateDB. Organism: Homo sapiens.

- APP interacts with EIF3G (physical association). protein array, PMID 21832049
- Complex of 11 interactors (physical association). coimmunoprecipitation, epithelial cell, cervical cancer cell line, PMID 18628297
- EPB41 interacts with EIF3G (physical association). affinity chromatography technology, PMID 10887144; anti bait coimmunoprecipitation, T cell, acute lymphoblastic leukemia cell line, PMID 10887144